cacna1fa (ZFIN:ZDB-GENE-091204-7)
Organism: Danio rerio
Type: Gene Ontology causal activity model

Annotated activities:
- cacna1fa acts causally upstream of or within synapse organization [mutant phenotype: PMID 24419318]